DNA polymerase III subunit delta (holA, PA3989)

Organism: Pseudomonas aeruginosa PAO1
Location: Cytoplasmic
General function: Involved in DNA binding
Specific function: DNA polymerase III is a complex, multichain enzyme responsible for most of the replicative synthesis in bacteria. This DNA polymerase also exhibits 3' to 5' exonuclease activity. The delta subunit seems to interact with the gamma subunit to transfer the beta subunit on the DNA

Reactions:
Deoxynucleoside triphosphate + DNA <=> Pyrophosphate
Deoxynucleoside triphosphate + DNA(n) => Pyrophosphate + DNA(n+1)

Metabolites:
dATP; dCTP; dGTP; Pyrophosphate; Thymidine 5'-triphosphate

Gene Ontology:
Component: DNA polymerase complex; DNA polymerase III complex; macromolecular complex; protein complex
Function: binding; catalytic activity; DNA binding; DNA polymerase activity; DNA-directed DNA polymerase activity; nucleic acid binding; nucleotidyltransferase activity; transferase activity; transferase activity, transferring phosphorus-containing groups
Process: cellular macromolecule metabolic process; DNA metabolic process; DNA replication; macromolecule metabolic process; metabolic process